A drug

Properties
  Formula: C21H27NO4
  Exact mass: 357.1940
  Mol weight: 357.44

Efficacy
  Antidote, Narcotic antagonist, Opioid receptor agonist/antagonist

Targets
  OPRM1
  OPRK1
  OPRD1

Pathways of the targets
  Neuroactive ligand-receptor interaction (hsa04080)

Class
  Neuropsychiatric agent
  DG01564  Opioid receptor agonist
  Analgesic
  DG01984  Opioid analgesics

This drug is Nalbuphine (INN).
KEGG drug D08246
Also called: Intapan (TN)

Classification
  Anatomical Therapeutic Chemical (ATC) classification > N NERVOUS SYSTEM > N02 ANALGESICS > N02A OPIOIDS > N02AF Morphinan derivatives > N02AF02 Nalbuphine
  Drug groups > Neuropsychiatric agent > DG01564  Opioid receptor agonist > DG00822  Nalbuphine
  Drug groups > Analgesic > DG01984  Opioid analgesics > DG00822  Nalbuphine
  Target-based classification of drugs > G Protein-coupled receptors > Rhodopsin family > Opioid > OPRM1
  Target-based classification of drugs > G Protein-coupled receptors > Rhodopsin family > Opioid > OPRK1
  Target-based classification of drugs > G Protein-coupled receptors > Rhodopsin family > Opioid > OPRD1

Comment
  Same as: C07251
  ATC code: N02AF02
  Chemical structure group: DG00822
  Product (DG00822): D00843<US>

Cross-references
  CAS: 20594-83-6
  PubChem: 96024934
  ChEBI: 7454
  LigandBox: D08246
  J-GLOBAL: J14.212C
